Organism: Limosilactobacillus fermentum (strain NBRC 3956 / LMG 18251) (Lactobacillus fermentum)

Sub-pathway: (S)-tetrahydrodipicolinate from L-aspartate
Step 3 of 4: 4-hydroxy-tetrahydrodipicolinate synthase, gene dapA (LAF_0857), UniProt B2GC11, EC 4.3.3.7
  L-aspartate 4-semialdehyde + pyruvate = (2S,4S)-4-hydroxy-2,3,4,5-tetrahydrodipicolinate + H2O + H(+) [RHEA:34171]
  Location: Cytoplasm
  Function: Catalyzes the condensation of (S)-aspartate-beta-semialdehyde [(S)-ASA] and pyruvate to 4-hydroxy-tetrahydrodipicolinate (HTPA).
  Evidence for the pathway: by sequence model
Step 4 of 4: 4-hydroxy-tetrahydrodipicolinate reductase, gene dapB (LAF_0858), UniProt B2GC12, EC 1.17.1.8
  (S)-2,3,4,5-tetrahydrodipicolinate + NAD(+) + H2O = (2S,4S)-4-hydroxy-2,3,4,5-tetrahydrodipicolinate + NADH + H(+) [RHEA:35323]
  (S)-2,3,4,5-tetrahydrodipicolinate + NADP(+) + H2O = (2S,4S)-4-hydroxy-2,3,4,5-tetrahydrodipicolinate + NADPH + H(+) [RHEA:35331]
  Location: Cytoplasm
  Evidence for the pathway: by sequence model

Sub-pathway: LL-2,6-diaminopimelate from (S)-tetrahydrodipicolinate (acetylase route)
Step 1 of 3: 2,3,4,5-tetrahydropyridine-2,6-dicarboxylate N-acetyltransferase, gene dapH (LAF_0855), UniProt B2GC09, EC 2.3.1.89
  (S)-2,3,4,5-tetrahydrodipicolinate + acetyl-CoA + H2O = L-2-acetamido-6-oxoheptanedioate + CoA [RHEA:13085]
  Evidence for the pathway: by sequence model
Step 3 of 3: N-acetyldiaminopimelate deacetylase, gene LAF_0856, UniProt B2GC10, EC 3.5.1.47
  N-acetyl-(2S,6S)-2,6-diaminopimelate + H2O = (2S,6S)-2,6-diaminopimelate + acetate [RHEA:20405]
  Evidence for the pathway: by sequence model

Pathway: L-lysine biosynthesis via DAP pathway (amino-acid biosynthesis) in Limosilactobacillus fermentum (strain NBRC 3956 / LMG 18251) (Lactobacillus fermentum).
